Relations of Homo sapiens ZSCAN18 in Comparative Toxicogenomics Database, through Pathway Commons
Gene-to-gene relations here were derived automatically, often by joining two papers through a shared chemical. They need not mean that one gene acts on the other.

ZSCAN18 has its expression controlled by FGF2 [PMID 37664457]; NOG [PMID 27188386]; PPARA [PMID 19710929].
ZSCAN18 is affected by 2,2',4,4'-Tetrabromodiphenyl ether [PMID 19095052]; 4,4'-sulfonyldiphenol [PMID 31601247]; CGP 52608 [PMID 28238834]; acrolein [PMID 32699268]; alpha-pinene [PMID 32699268]; aristolochic acid A [PMID 33212167]; arsenite(3-) [PMID 23974009]; benzo[a]pyrene [PMID 27901495]; bisphenol A [PMID 31601247]; dorsomorphin [PMID 27188386]; fulvestrant [PMID 31601247]; geraniol [PMID 27683099]; methylmercury chloride [PMID 28001369]; ozone [PMID 32699268]; pirinixic acid [PMID 19710929]; polychlorobiphenyl [PMID 21334430]; potassium chromate [PMID 22714537]; sodium arsenite [PMID 34032870]; sunitinib [PMID 31533062]; valproic acid [PMID 23179753, 24383497, 26272509, 27188386, 29154799]; volatile organic compound [PMID 32699268].
ZSCAN18 is in a complex with RORA.